Etiocholan-3alpha-ol-17-one 3-glucuronide (cpd08018) in ModelSEED biochemistry

formula C25H37O8, charge -1, mass 465.0; SMILES C[C@]12CC[C@@H](O[C@@H]3O[C@H](C(=O)[O-])[C@@H](O)[C@H](O)[C@H]3O)C[C@H]1CC[C@@H]1[C@@H]2CC[C@]2(C)C(=O)CC[C@@H]12; InChIKey VFUIRAVTUVCQTF-SDHZCXLISA-M

Synonyms: 3alpha-hydroxyetiocholan-17-one 3-O-(beta-D-glucuronate)

KEGG C11136; ChEBI 178197; BiGG ahandrostanglc

Formed in:
- UDPglucuronate + Etiocholan-3alpha-ol-17-one <=> UDP + H+ + Etiocholan-3alpha-ol-17-one 3-glucuronide (rxn03024, EC 2.4.1.17)
Consumed in:
- 3-phosphoadenylylsulfate + Etiocholan-3alpha-ol-17-one 3-glucuronide <=> Adenosine 3-5-bisphosphate + H+ + 3alpha-hydroxyetiocholan-17-one 3-O-(3-sulfo-beta-D-glucuronate) (rxn56581)